D-methionine---pyruvate transaminase
EC 2.6.1.41
Class: Transferases > Transferring nitrogenous groups > Transaminases
Systematic name: D-methionine:pyruvate aminotransferase
Also called: D-methionine transaminase; D-methionine aminotransferase

Reaction:
- D-methionine + pyruvate = 4-(methylsulfanyl)-2-oxobutanoate + L-alanine

Reactions in KEGG:
- D-Methionine + Pyruvate <=> 4-Methylthio-2-oxobutanoic acid + L-Alanine (R03001)

Substrates:
- D-methionine; pyruvate

Products:
- 4-(methylsulfanyl)-2-oxobutanoate; L-alanine

Pathways:
- D-Amino acid metabolism (map00470)
- Metabolic pathways (map01100)

Comment:
- Oxaloacetate can replace pyruvate.

History:
- EC 2.6.1.41 created 1972, modified 1982

References:
- Mapson LW et al. Biosynthesis of ethylene. 4-methylmercapto-2-oxobutyric acid: an intermediate in the formation from methionine. Biochem J 115:653-61 (1969) PMID:5357015
